Curated chemical-gene interactions, Comparative Toxicogenomics Database
Organism: Homo sapiens

Interactions in context:
- ABCB1 protein affects the abundance of the compound (PMID 24321342)
- ABCB1 protein results in increased transport of the compound (PMID 24321342)
- the compound binds to and results in decreased activity of ABCB1 protein (PMID 24321342)
- the compound inhibits the reaction [ABCB1 protein results in decreased susceptibility to Doxorubicin] (PMID 24321342)
- [Verapamil binds to and results in decreased activity of ABCB1 protein] which results in decreased transport of the compound (PMID 24321342)
- Verapamil inhibits the reaction [ABCB1 protein results in increased transport of the compound] (PMID 24321342)
- [zosuquidar trihydrochloride results in decreased activity of ABCB1 protein] which results in decreased transport of the compound (PMID 24321342)

Effects on cell and tissue processes:
- the compound affects negative regulation of transport, in Caco-2 Cells (PMID 24321342)

Compound: N-cyano-1-((3,4-dimethoxyphenyl)methyl)-3,4-dihydro-6,7-dimethoxy-N'-octyl-2(1H)-isoquinoline-carboximidamide (MeSH C524509)
